Equation: 2 2-iminio-3-(indol-3-yl)propanoate + H2O2 = chromopyrrolate + NH4(+) + 2 H2O + H(+)
Participants:
- 2 x 2-iminio-3-(indol-3-yl)propanoate: CHEBI:59193; formula C11H10N2O2, charge 0; SMILES [NH2+]=C(Cc1c[nH]c2ccccc12)C(=O)[O-]
- H2O2 [hydrogen peroxide]: CHEBI:16240; formula H2O2, charge 0; SMILES OO
- chromopyrrolate [chromopyrrolate(2−)]: CHEBI:133898; formula C22H13N3O4, charge -2; SMILES O=C([O-])c1[nH]c(C(=O)[O-])c(-c2c[nH]c3ccccc23)c1-c1c[nH]c2ccccc12
- NH4(+) [ammonium]: CHEBI:28938; formula H4N, charge 1; SMILES [NH4+]
- H(+) [hydron]: CHEBI:15378; formula H, charge 1; SMILES [H+]
- 2 x H2O [water]: CHEBI:15377; formula H2O, charge 0; SMILES O
Reaction SMILES (left to right): [NH2+]=C(CC1=CNC2=C1C=CC=C2)C(=O)[O-].[NH2+]=C(CC1=CNC2=C1C=CC=C2)C(=O)[O-].[H]OO[H]>>O=C([O-])C1=C(/C2=C/NC3=CC=CC=C32)C(/C2=C/NC3=CC=CC=C32)=C(C(=O)[O-])N1.[H][N+]([H])([H])[H].[H]O[H].[H]O[H].[H+]
Status: approved, chemically balanced.

Enzymes curated in Swiss-Prot (1 proteins, 1 organisms):
- Lentzea aerocolonigenes (Lechevalieria aerocolonigenes) (Saccharothrix aerocolonigenes): rebD (Q8KHV6; experimental; PMID:25837855)

Literature: PMID:25837855, PMID:16313168, PMID:17176066

Enzyme classification: EC 1.21.98.2, dichlorochromopyrrolate synthase
Comment: Multi-step reaction: RHEA:51036 and RHEA:51040.
Rhea entry RHEA:50920.
